Organism: Lactobacillus rhamnosus GG
Source: RegPrecise 3
Regulator type: RNA regulatory element
Size: 2 genes in 1 operons
Method: comparative genomics reconstruction; positions are relative to the first gene's start codon

Regulated operons:
- rplM-rpsI. Element: TGGTATTGTTTGCCC... at -77 (score 59.6). Genes: rplM (LGG_02448): LSU ribosomal protein L13p (L13Ae); rpsI (LGG_02447): SSU ribosomal protein S9p (S16e).

Regulon: L13_leader regulon
Biological process: Ribosome biogenesis
Regulator family: RF00555
Regulog: L13_leader - Lactobacillaceae
